EC 3.1.3.11: fructose-bisphosphatase (BRENDA) (part 9 of 17)

Protein in Mycobacterium tuberculosis: recombinant enzyme, shows dual activity of both inositol monophosphatase and fructose 1,6-bisphosphatase [Gu 2006]; glpX (P9WN21) (product of Rv1099c gene) [Movahedzadeh 2004]; gene glpX [Gutka 2011a]; gene glpX or Rv1099c [Gutka 2011b]; glpX (P9WN20), glpX (P9WN21) [Wolf 2018]; glpX (P9WN21) [Bondoc 2017]
Reaction and mechanism in Mycobacterium tuberculosis: D-fructose 1,6-bisphosphate + H2O = D-fructose 6-phosphate + phosphate (the proposed mechanism involves two metal ions near the cleavable phosphate: one to stabilize the negative charge on the leaving group and one to coordinate the nucleophilic water) [Wolf 2018]
Natural substrates and products in Mycobacterium tuberculosis: D-fructose 1,6-bisphosphate + H2O -> D-fructose 6-phosphate + phosphate [Gutka 2011a, Gutka 2011b, Wolf 2018, Bondoc 2017]
Substrates and products in Mycobacterium tuberculosis: D-fructose 1,6-bisphosphate + H2O -> D-fructose 6-phosphate + phosphate [Gu 2006, Movahedzadeh 2004]; substrate binding analysis of wild-type and mutant enzymes by surface plasmon resonance method, substrate affinities, overview [Bondoc 2017]
Metals and ions in Mycobacterium tuberculosis: Mg2+ (absolutely required) [Gutka 2011b]; Mn2+ (absolutely required) [Gutka 2011b]; the enzyme activity is dependent on bivalent metal ions, but Co2+, Ni2+, Cu2+, Zn2+, Fe2+ and Ca2+ show no significant activation of FBPase at any specific concentration [Gutka 2011b]; Mg2+ (required, enzyme-bound) [Wolf 2018]; the apoenzyme does not contain Mg2+ in the active site, instead Mg2+ is found in helices H8 and H9 in one chain, coordinated to Leu165 N, Gln164 N and Arg161 O and possibly stabilizing this loop. The fructose 6-phosphate-bound structures contain one magnesium ion in a position that is proposed to bind fructose 1,6-bisphosphate, coordinate the 1-phosphate and stabilize the transition state [Wolf 2018]
Inhibitors (-) in Mycobacterium tuberculosis: Li+ (50% inhibition at 1.1 mM) [Movahedzadeh 2004]; phosphoenolpyruvate, AMP, ADP, citrate, not inhibitory up to 1 mM [Movahedzadeh 2004]; EDTA [Gutka 2011b]; Li+ [Gutka 2011b, Bondoc 2017]; phosphate [Gutka 2011b]; 2-oxoglutarate [Wolf 2018]; alpha-ketoglutarate [Wolf 2018]; citrate [Wolf 2018]; isocitrate [Wolf 2018]; malate [Wolf 2018]; malonate [Wolf 2018]; no inhibition by isocitrate [Wolf 2018]; oxaloacetate [Wolf 2018]; lithium [Bondoc 2017]; enzyme mutant T84S can be used to trap reaction intermediates, through crystallographic methods, facilitating the design of potent inhibitors via structure-based drug design [Bondoc 2017]
IC50 in Mycobacterium tuberculosis: 0.2 mM for Li+ (pH 7.7, 30°C) [Gutka 2011b]; 2 mM for citrate (pH and temperature not specified in the publication) [Wolf 2018]; 2 mM for citrate (versus MtFBPaseII, pH and temperature not specified in the publication) [Wolf 2018]; 3.1 mM for alpha-ketoglutarate (pH and temperature not specified in the publication) [Wolf 2018]; 3.1 mM for 2-oxoglutarate (versus MtFBPaseII, pH and temperature not specified in the publication) [Wolf 2018]; 3.2 mM for malonate (pH and temperature not specified in the publication) [Wolf 2018]; 3.2 mM for malonate (versus MtFBPaseII, pH and temperature not specified in the publication) [Wolf 2018]; 3.3 mM for malate (pH and temperature not specified in the publication) [Wolf 2018]; 3.3 mM for malate (versus MtFBPaseII, pH and temperature not specified in the publication) [Wolf 2018]; 6.4 mM for oxaloacetate (pH and temperature not specified in the publication) [Wolf 2018]; 6.4 mM for oxaloacetate (versus MtFBPaseII, pH and temperature not specified in the publication) [Wolf 2018]; 0.25 mM for Li+ (pH 8.0, 22°C, recombinant wild-type enzyme) [Bondoc 2017]; 0.28 mM for Li+ (pH 8.0, 22°C, recombinant mutant T84S) [Bondoc 2017]
KM in Mycobacterium tuberculosis: 0.45 mM for fructose 1,6-bisphosphate (37°C, pH 10.0) [Gu 2006]; 0.015 mM for D-fructose 1,6-bisphosphate (37°C) [Movahedzadeh 2004]; Michaelis-Menten kinetics [Gutka 2011b]; 0.044 mM for D-fructose 1,6-bisphosphate (pH 7.7, 30°C) [Gutka 2011b]; kinetics [Bondoc 2017]; 0.0037 mM for D-fructose 1,6-bisphosphate (pH 8.0, 22°C, recombinant wild-type enzyme) [Bondoc 2017]; 0.0057 mM for D-fructose 1,6-bisphosphate (pH 8.0, 22°C, recombinant mutant T84S) [Bondoc 2017]
kcat in Mycobacterium tuberculosis: 0.22 s-1 for D-fructose 1,6-bisphosphate (pH 8.0, 22°C, recombinant mutant T84S) [Bondoc 2017]; 2.1 s-1 for D-fructose 1,6-bisphosphate (pH 8.0, 22°C, recombinant wild-type enzyme) [Bondoc 2017]
Specific activity in Mycobacterium tuberculosis: 1300 µmol/min/mg (purified recombinant His-tagged enzyme, pH 7.7, 30°C) [Gutka 2011b]
Function in Mycobacterium tuberculosis: metabolism (fructose-1,6-bisphosphatase is a key enzyme in gluconeogenesis) [Gutka 2011a]; metabolism (fructose 1,6-bisphosphatase II is a key gluconeogenic enzyme) [Gutka 2011b]; evolution (structural comparison of class I versus class II FBPases) [Wolf 2018]; malfunction (homology modeling using the Escherichia coli enzyme structure suggests that the replacement of the critical nucleophile OH- in the Thr84 residue of the wild-type MtFBPase by Ser84 results in subtle alterations of the position and orientation that reduce the catalytic efficiency) [Bondoc 2017]; metabolism (essential enzyme for pathogenesis) [Bondoc 2017]; Thr84 in MtFBPaseII protein (Thr90 in Escherichia coli) is a conserved residue in the active site as shown in other FBPases [Bondoc 2017]; physiological function (class II fructose-1,6-bisphosphatase enzyme in Mycobacterium tuberculosis is an essential enzyme for pathogenesis) [Bondoc 2017]
Variants in Mycobacterium tuberculosis: D40N (almost complete loss of both inositol monophosphatase and fructose 1,6-bisphosphatase activity) [Gu 2006]; D94N (almost complete loss of both inositol monophosphatase and fructose 1,6-bisphosphatase activity) [Gu 2006]; L71A (no loss of either of the activities, activity toward inositol is more resisitant to inhibition by calcium than wild-type) [Gu 2006]; T84A (inactive mutant enzyme) [Wolf 2018]; T84A (site-directed mutagenesis, catalytically inactive active-site mutant) [Wolf 2018]; T84S (site-directed mutagenesis, active-site mutant, the mutant shows reduced activity compared to wild-type. One Mg2+ ion is found in T84S MtFBPaseII, coordinated to a glycerol molecule and to Asp79, Asp82, and Glu208 near the cleaved 1-phosphate group of the substrate) [Wolf 2018]; T84S (lower catalytic activity than wild-type enzyme) [Wolf 2018]; T84A (site-directed mutagenesis, the codon ACC for Thr84 is replaced by GCA for alanine, the active site mutant shows fully abolished enzyme activity while retaining substrate binding affinity) [Bondoc 2017]; T84A (mutantion fully abolishes enzyme activity while retaining substrate binding affinity) [Bondoc 2017]; T84S (site-directed mutagenesis, the codon ACC for Thr84 is replaced by AGC for serine, the active site mutant retains some activity having a 10times reduction in Vmax and exhibit similar sensitivity to lithium when compared to the wild-type enzyme) [Bondoc 2017]; T84S (mutantion retains some activity having a 10 times reduction in Vmax and exhibits similar sensitivity to lithium when compared to the wild-type enzyme. Homology modeling using the Escherichia coli enzyme structure suggests that the replacement of the critical nucleophile OH- in the Thr84 residue of the wild-type enzyme by Ser84 results in subtle alterations of the position and orientation that reduces the catalytic efficiency. This mutant can be used to trap reaction intermediates, through crystallographic methods, facilitating the design of potent inhibitors via structure-based drug design) [Bondoc 2017]
Subunits in Mycobacterium tuberculosis: x * 37000, recombinant His-tagged enzyme, SDS-PAGE [Gutka 2011a]; oligomer (x * 36000, recombinant His-tagged enzyme, SDS-PAGE, x * 36612.5, recombinant His-tagged enzyme, mass spectrometry) [Gutka 2011b]; homotetramer [Wolf 2018]; homotetramer (a 222 tetramer) [Wolf 2018]; the constellation of amino-acid residues in the active site of FBPaseII from Mycobacterium tuberculosis (MtFBPaseII) is conserved and is analogous to that described previously for the Escherichia coli enzyme, structure analysis and comparisons, overview [Wolf 2018]; x * 36584, recombinant mutant T84A, mass spectrometry and sequence calculation, x * 36599, recombinant mutant T84S, mass spectrometry and sequence calculation [Bondoc 2017]
Molecular weight in Mycobacterium tuberculosis: 37000 Da (x * 37000, recombinant His-tagged enzyme, SDS-PAGE) [Gutka 2011a]; 36000 Da (x * 36000, recombinant His-tagged enzyme, SDS-PAGE, x * 36612.5, recombinant His-tagged enzyme, mass spectrometry) [Gutka 2011b]; 127000 Da (recombinant His-tagged enzyme, gel filtration) [Gutka 2011b]
pH optimum in Mycobacterium tuberculosis: 9 (recombinant His-tagged enzyme) [Gutka 2011b]; 8 (assay at) [Bondoc 2017]
pH range in Mycobacterium tuberculosis: 7-9 (activity range, recombinant His-tagged enzyme) [Gutka 2011b]
Temperature optimum in Mycobacterium tuberculosis: 30 °C (assay at) [Gutka 2011b]; 22 °C (assay at room temperature) [Bondoc 2017]
Thermal stability in Mycobacterium tuberculosis: 10-30 °C (purified recombinant His-tagged enzyme, 30 min, completely stable) [Gutka 2011b]; 40 °C (purified recombinant His-tagged enzyme, 30 min, inactivation) [Gutka 2011b]; 40 °C (purified recombinant His-tagged enzyme, 30 min, loss of 65% activity) [Gutka 2011b]
Crystal structure in Mycobacterium tuberculosis: purified recombinant His-tagged enzyme, hanging-drop vapor-diffusion method, 0.001 ml of protein solution containing 10 mg/ml protein, is mixed with 0.001 ml of reservoir solution containing 1.8 M ammonium citrate tribasic, pH 7.0, and equilibratzion against 0.3 ml reservoir solution, 72 h to 2 weeks, X-ray diffraction structure determination and analysis at 2.7 A resolution, molecular replacement [Gutka 2011a]; hanging-drop vapor-diffusion method at 25°C, crystal structures of native enzyme (FBPaseII) at 2.6 A resolution and two active-site protein variants. The variants are complexed with the reaction product fructose 6-phosphate. Presence of a 222 tetramer [Wolf 2018]; purified recombinant wild-type apoform and two active site mutants T84A and T84S in complex with D-fructose 1,6-bisphosphate or D-fructose 6-phosphate (F6P), hanging drop vapor diffusion method, mixing of protein and precipitant solution in a 1:1 ratio, the reservoir solution contains 1.0 M ammonium citrate tribasic, pH 7.0, and 1% PEG 3350, for the apoenzyme, and 2.4 M sodium malonate, pH 6.0, with 1 mM ligand, for the complexed mutant enzyme crystals, X-ray diffraction structure determination and analysis at 2.6 A, 2.3 A, and 2.2 A resolution, respectively, crystal structures of apo MtFBPaseII, the T84A MtFBPase-F6P complex and the T84S MtFBPase-F6P complex are solved by molecular replacement [Wolf 2018]
Cloning in Mycobacterium tuberculosis: expression of the His-tagged enzyme in Escherichia coli strain BL21 (DE3) [Gutka 2011a]; gene glpX, expression of functional N-terminally His-tagged enzyme in Escherichia coli strain BL21 (DE3), suncloning in Escherichia coli strain DH5alpha [Gutka 2011b]; recombinant expression of N-terminally His-tagged wild-type and mutant enzymes [Wolf 2018]; gene glpX, sequence comparisons of class II FBPases, recombinant expression of His-tagged wild-type and mutant enzymes in Escherichia coli strain BL21(DE3) [Bondoc 2017]
Purification in Mycobacterium tuberculosis: recombinant His-tagged enzyme from Escherichia coli strain BL21 (DE3) by nickel affinity chromatography and gel filtration [Gutka 2011a]; recombinant His-tagged enzyme 70.7fold from Escherichia coli strain BL21 (DE3) by nickel affinity chromatography and gel filtration [Gutka 2011b]; recombinant N-terminally His-tagged wild-type and mutant enzymes by nickel affinity chromatography and gel filtration [Wolf 2018]; recombinant His-tagged wild-type and mutant enzymes from Escherichia coli strain BL21(DE3) by nickel affinity chromatography, ultrafiltration, and desalting gel filtration [Bondoc 2017]
Names used in Mycobacterium tuberculosis: class II FBPase [Gutka 2011a]; class II fructose-1,6-bisphosphatase [Gutka 2011a, Wolf 2018, Bondoc 2017]; FBPase [Gutka 2011a]; FBPase II [Gutka 2011b]; fructose 1,6-bisphosphatase II [Gutka 2011b]; GlpX [Gutka 2011b, Bondoc 2017]; FBPaseII [Wolf 2018]; GlpX protein [Wolf 2018]; MtFBPaseII [Wolf 2018, Bondoc 2017]; fructose-1,6-bisphosphatase [Bondoc 2017]; fructose-1,6-bisphosphatase class II [Bondoc 2017]; MtFPBase [Bondoc 2017]

Protein in Oryctolagus cuniculus: studied in [Tashima 1982, Horecker 1982, MacGregor 1982, DeMaine 1982, Mizunuma 1980, Ulm 1975, Pontremoli 1975b, Tashima 1972, Caperelli 1978, Benkovic 1981, Horecker 1980, Koekemoer 1994, Wright 2001, Rakus 2004, Gizak 2004, Mamczur 2005, Rakus 2005b, Rosini 2006, Zarzycki 2007]; rabbit [Rakus 2000]
Reaction and mechanism in Oryctolagus cuniculus: D-fructose 1,6-bisphosphate + H2O = D-fructose 6-phosphate + phosphate (all four subunits are active in a single turnover event) [Caperelli 1978]; D-fructose 1,6-bisphosphate + H2O = D-fructose 6-phosphate + phosphate (in supramolecular complex with alpha-actinin and aldolase, D-fructose 1,6-bisphosphate is transferred directly from aldolase to enzyme without mixing with the bulk phase) [Rakus 2004]
Substrates and products in Oryctolagus cuniculus: D-fructose 1,6-diphosphate + H2O -> D-fructose 6-phosphate + phosphate [Tashima 1982, Horecker 1982, MacGregor 1982, DeMaine 1982, Mizunuma 1980, Ulm 1975, Pontremoli 1975b, Tashima 1972, Caperelli 1978, Benkovic 1981, Horecker 1980, Koekemoer 1994]; ribulose 1,5-diphosphate + H2O -> ? [Tashima 1982]; sedoheptulose 1,7-bisphosphate + H2O -> sedoheptulose 7-phosphate + phosphate [Tashima 1982, Pontremoli 1975b, Tashima 1972]; ribulose 1,5-diphosphate + H2O -> ? (23% of the activity with fructose 1,6-diphosphate) [Mizunuma 1980]; sedoheptulose 1,7-bisphosphate + H2O -> sedoheptulose 7-phosphate + phosphate (81% of the activity with fructose 1,6-diphosphate) [Mizunuma 1980]; D-fructose 1,6-bisphosphate + H2O -> D-fructose 6-phosphate + phosphate [Zarzycki 2007]
Metals and ions in Oryctolagus cuniculus: K+ (activates) [Horecker 1982]; Mg2+ (divalent cation required. Mn2+ or Mg2+) [Horecker 1982, Koekemoer 1994]; Mn2+ (divalent cation required. Mn2+ or Mg2+) [Horecker 1982]; Zn2+ (strong inhibitor at low concentrations, activator at high concentrations) [Horecker 1982]; Mg2+ [DeMaine 1982]; Mn2+ (structural Mn2+ is necessary for productive substrate binding) [Caperelli 1978]; Mn2+ [Koekemoer 1994]; Mg2+ (inhibitory at higher concentration on free enzyme. Not inhibitory for enzyme in complex with aldolase. Mg2+ at physiological concentration increases the affinity of enzyme to aldolase, at higher concentration decreases the concentration of the complex) [Rakus 2004]; Ca2+ (regulation of complex of enzyme with alodolase. Elevated Ca2+ concentration decreases association constant of enzyme-aldolase complex and enzyme-alpha-actinin complex. Release of Ca2+ during muscle contraction may result in inhibition of glyconeogenesis and in the acceleration of glycolysis) [Mamczur 2005]
Activators (+) in Oryctolagus cuniculus: NH4+ [Horecker 1982]; EDTA (activation) [Ulm 1975, Pontremoli 1975b]; oleate (activates) [Ulm 1975, Pontremoli 1975b]; His (activation) [Pontremoli 1975b]
Inhibitors (-) in Oryctolagus cuniculus: AMP [Tashima 1982, Horecker 1982, MacGregor 1982, Ulm 1975, Pontremoli 1975b, Tashima 1972, Horecker 1980, Koekemoer 1994, Zarzycki 2007]; Na+ [Horecker 1982]; Zn2+ (strong inhibitor at low concentrations, activator at high concentrations) [Horecker 1982]; fructose 1,6-diphosphate (at high concentrations) [Tashima 1972]; Mg2+ (inhibitory at higher concentration on free enzyme. Not inhibitory for enzyme in complex with aldolase. Mg2+ at physiological concentration increases the affinity of enzyme to aldolase, at higher concentration decreases the concentration of the complex) [Rakus 2004]; Ca2+ (50% inhibition at 59 nM, muscle enzyme. At elevated Ca2+ concentration, enzyme dissociates from Z-line) [Gizak 2004]; (2,3-diethoxy-7,8,9,10-tetrahydro-6H-cyclohepta[b]quinolin-11-yl)[3-(2-methylthiazol-4-yl)phenyl]amine [Rosini 2006]; (2-aminomethyl-6,7-diethoxy-2,3-dihydro-1H-cyclopenta[b]quinolin-9-yl)[3-(2-methylthiazol-4-yl)phenyl]-amine [Rosini 2006]; (6,7-diethoxy-1,2,3,4-tetrahydroacridin-9-yl)[3-(2-methylthiazol-4-yl)phenyl]amine [Rosini 2006]; (6,7-diethoxy-2,3-dihydro-1H-cyclopenta[b]quinolin-9-yl)[3-(2-methylthiazol-4-yl)phenyl]amine [Rosini 2006]; 6,7-diethoxy-N-[3-(2-methyl-1,3-thiazol-4-yl)phenyl]quinazolin-4-amine [Rosini 2006]; 2,3-dihydro-1H-cyclopenta[b]quinoline moiety may represent a suitable scaffold for the synthesis of potent F16BPase inhibitors endowed with significantly lower epidermal growth factor receptor tyrosine kinase inhibitory activity [Rosini 2006]; N,N'-bis-(6,7-diethoxy-2,3-dihydro-1H-cyclopenta[b]quinolin-9-yl)butan-1,4-diamine (0.03 mM, 20% inhibition) [Rosini 2006]; N,N'-bis-(6,7-diethoxy-2,3-dihydro-1H-cyclopenta[b]quinolin-9-yl)hexan-1,6-diamine [Rosini 2006]; N,N'-bis-(6,7-diethoxy-2,3-dihydro-1H-cyclopenta[b]quinolin-9-yl)pentan-1,5-diamine [Rosini 2006]; N,N'-bis-(6,7-diethoxy-2,3-dihydro-1H-cyclopenta[b]quinolin-9-yl)propan-1,3-diamine [Rosini 2006]; N-(6,7-diethoxy-9-[3-(2-methylthiazol-4-yl)phenylamino]-2,3-dihydro-1H-cyclopenta[b]quinolin-1-yl)-acetamide [Rosini 2006]; N-(6,7-diethoxy-9-[3-(2-methylthiazol-4-yl)phenylamino]-2,3-dihydro-1H-cyclopenta[b]quinolin-2-yl)acetamide [Rosini 2006]; Ca2+ (Glu 69 is essential for the high sensitivity of muscle fructose-1,6-bisphosphatase inhibition by calcium ions) [Zarzycki 2007]; D-fructose 2,6-bisphosphate [Zarzycki 2007]
Ki in Oryctolagus cuniculus: 0.00023 mM for D-fructose 2,6-bisphosphate (native rabbit muscle FBPase) [Zarzycki 2007]; 0.00035 mM for D-fructose 2,6-bisphosphate (mutant E69Q of rabbit muscle FBPase) [Zarzycki 2007]
IC50 in Oryctolagus cuniculus: 0.0026 mM for (6,7-diethoxy-1,2,3,4-tetrahydroacridin-9-yl)[3-(2-methylthiazol-4-yl)phenyl]amine (37°C) [Rosini 2006]; 0.0031 mM for N,N'-bis-(6,7-diethoxy-2,3-dihydro-1H-cyclopenta[b]quinolin-9-yl)hexan-1,6-diamine (37°C) [Rosini 2006]; 0.0041 mM for 6,7-diethoxy-N-[3-(2-methyl-1,3-thiazol-4-yl)phenyl]quinazolin-4-amine [Rosini 2006]; 0.0041 mM for (6,7-diethoxy-2,3-dihydro-1H-cyclopenta[b]quinolin-9-yl)[3-(2-methylthiazol-4-yl)phenyl]amine (37°C) [Rosini 2006]; 0.00851 mM for N-(6,7-diethoxy-9-[3-(2-methylthiazol-4-yl)phenylamino]-2,3-dihydro-1H-cyclopenta[b]quinolin-1-yl)-acetamide (37°C) [Rosini 2006]; 0.01091 mM for (2,3-diethoxy-7,8,9,10-tetrahydro-6H-cyclohepta[b]quinolin-11-yl)[3-(2-methylthiazol-4-yl)phenyl]amine (37°C) [Rosini 2006]; 0.02171 mM for (2-aminomethyl-6,7-diethoxy-2,3-dihydro-1H-cyclopenta[b]quinolin-9-yl)[3-(2-methylthiazol-4-yl)phenyl]-amine (37°C) [Rosini 2006]; 0.0295 mM for N,N'-bis-(6,7-diethoxy-2,3-dihydro-1H-cyclopenta[b]quinolin-9-yl)propan-1,3-diamine (37°C) [Rosini 2006]; 0.00016 mM for AMP (native rabbit muscle FBPase) [Zarzycki 2007]; 0.00021 mM for AMP (mutant E69Q of rabbit muscle FBPase) [Zarzycki 2007]; 0.00074 mM for Ca2+ (native rabbit muscle FBPase) [Zarzycki 2007]
KM in Oryctolagus cuniculus: 0.0026 mM for sedoheptulose 1,7-diphosphate [Tashima 1982, Mizunuma 1980]; 0.008 mM for sedoheptulose 1,7-diphosphate [Tashima 1982, Mizunuma 1980]; 0.021 mM for Ribulose 1,5-diphosphate [Tashima 1982, Mizunuma 1980]; 1 mM for sedoheptulose 1,7-diphosphate (in presence of 5 mM Mg2+) [Tashima 1972]; 1.4 mM for sedoheptulose 1,7-diphosphate (in presence of 5 mM Mn2+) [Tashima 1972]; 0.0021 mM for D-fructose 1,6-bisphosphate (native rabbit muscle FBPase) [Zarzycki 2007]; 0.0031 mM for D-fructose 1,6-bisphosphate (mutant E69Q of rabbit muscle FBPase) [Zarzycki 2007]
Specific activity in Oryctolagus cuniculus: 50.6 µmol/min/mg [Tashima 1982, Mizunuma 1980]; 22.1 µmol/min/mg [MacGregor 1982]; 46 µmol/min/mg (with 0.2 mM MnCl2) [MacGregor 1982]; 14.6 µmol/min/mg [Pontremoli 1975b]; 4.4 µmol/min/mg (at pH 9.2) [Tashima 1972]; 13.4 µmol/min/mg (at pH 7.5) [Tashima 1972]
Localisation in Oryctolagus cuniculus: nucleus (enzyme is located around the Z-line and associates with intercalated discs. At elevated Ca2+ concentration, enzyme dissociates from Z-line) [Gizak 2004]; enzyme in complex with aldolase is located on the Z-line [Mamczur 2005]; enzyme binds predominantly to the region of the Z-line [Rakus 2005b]
Source tissue in Oryctolagus cuniculus: intestine (mucosa) [Tashima 1982, Mizunuma 1980, Koekemoer 1994]; muscle [MacGregor 1982, Benkovic 1981, Koekemoer 1994, Rakus 2000, Gizak 2004, Rakus 2005b, Zarzycki 2007]; kidney [DeMaine 1982, Tashima 1972, Benkovic 1981]; liver [Ulm 1975, Pontremoli 1975b, Benkovic 1981, Horecker 1980, Koekemoer 1994, Gizak 2004, Rosini 2006]; intestine [Benkovic 1981]; skeletal muscle [Mamczur 2005]
Post-translational modification in Oryctolagus cuniculus: proteolytic modification (proteolytic digestion converts the neutral enzyme form, AMP sensitive, to an alkaline form, AMP insensitive, with pH-optimum at 9.0-9.2) [Pontremoli 1975b]
Variants in Oryctolagus cuniculus: E69Q (mutation of E69Q results in a 500fold increase of muscle isozyme I0.5 versus Ca2+) [Zarzycki 2007]
Subunits in Oryctolagus cuniculus: tetramer (4 * 37000, SDS-PAGE) [Tashima 1982, Mizunuma 1980]; tetramer (4 * 37500, SDS-PAGE) [Tashima 1982, Tashima 1972]; tetramer (4 * 35000) [Horecker 1982]; tetramer (4 * 36000, SDS-PAGE) [MacGregor 1982, Pontremoli 1975b]; muscle enzyme forms a heterologous complex with F-actin. Binding is down-regulated by D-fructose 1,6-bisphosphate, D-fructose 2,6-bisphosphate, or D-fructose 6-phosphate and by aMP [Rakus 2005b]
Molecular weight in Oryctolagus cuniculus: 37000 Da (4 * 37000, SDS-PAGE) [Tashima 1982, Mizunuma 1980]; 37500 Da (4 * 37500, SDS-PAGE) [Tashima 1982, Tashima 1972]; 140000 Da [Tashima 1982]; 145000 Da (low-speed equilibrium sedimentation) [Tashima 1982, Mizunuma 1980]; 35000 Da (4 * 35000) [Horecker 1982]; 143000 Da [Horecker 1982, MacGregor 1982]; 36000 Da (4 * 36000, SDS-PAGE) [MacGregor 1982, Pontremoli 1975b]; 144000 Da [Pontremoli 1975b]; 140000 Da (equilibrium sedimentation) [Tashima 1972]; 145000 Da [Benkovic 1981]; partial amino acid sequence [Horecker 1980]
pH optimum in Oryctolagus cuniculus: 7.5 [Horecker 1982, Mizunuma 1980, Koekemoer 1994]; 7.1 (in presence of 0.2 mM Mn2+, 0.1 mM EDTA or a mixture of citrate plus 1 mM His) [MacGregor 1982]; 8 (in absence of chelators) [MacGregor 1982]; proteolytic digestion converts the neutral enzyme form, AMP sensitive, to an alkaline form, AMP insensitive, with pH-optimum at 9.0-9.2 [Pontremoli 1975b]; 7.2-7.3 (at 0.1 mM EDTA) [Pontremoli 1975b]; 7.6-7.8 (above 1 mM Mg2+) [Pontremoli 1975b]; 8.2-8.5 (at 1 mM Mg2+) [Pontremoli 1975b]; 7-7.5 [Tashima 1972]; 7.2 (with 5 mM Mg2+ in presence of 0.1 mM EDTA) [Tashima 1972]; 8.2 (in presence of 0.1 mM Mn2+ and 0.1 mM EDTA) [Tashima 1972]
Stability in Oryctolagus cuniculus: susceptibe to limited proteolysis by subtilisin [Horecker 1980]
Storage in Oryctolagus cuniculus: 2-4°C, stable for several months [Pontremoli 1975b]
Purification in Oryctolagus cuniculus: zinc-free enzyme [DeMaine 1982]
Names used in Oryctolagus cuniculus: F16BPase [Rosini 2006]

Protein in Saccharomyces cerevisiae: studied in [Marcus 1988, Rogers 1988, Noda 1984, Funayama 1979, Mazon 1985, Giardina 2013]; up-regulated expression by low doses of methymethane sulfonate in growth medium [Kitanovic 2006]; FBP1 (P09201) [Brown 2008]; SHB17 (P36136) (gene YKR043C) [Kuznetsova 2010]
Reaction and mechanism in Saccharomyces cerevisiae: D-fructose 1,6-bisphosphate + H2O = D-fructose 6-phosphate + phosphate (uni-bi mechanism) [Funayama 1979]
Natural substrates and products in Saccharomyces cerevisiae: enzyme influences the connection between DNA damage, aging and oxidative stress [Kitanovic 2006]; D-fructose 1,6-bisphosphate + H2O -> D-fructose 6-phosphate + phosphate (best substrate) [Kuznetsova 2010]
Substrates and products in Saccharomyces cerevisiae: D-fructose 1,6-diphosphate + H2O -> D-fructose 6-phosphate + phosphate [Marcus 1988, Rogers 1988, Noda 1984, Funayama 1979, Mazon 1985]; glucose 1,6-diphosphate + H2O -> ? (about 10% of maximal activity) [Funayama 1979]; sedoheptulose 1,7-bisphosphate + H2O -> sedoheptulose 7-phosphate + phosphate (about 5% of maximal activity) [Funayama 1979]; D-fructose 1,6-bisphosphate + H2O -> D-fructose 6-phosphate + phosphate (the substrate is bound in its linear, open conformation with the cleavable C1-phosphate positioned deep in the active site) [Kuznetsova 2010]; purified YK23 exhibits high phosphatase activity against fructose 1,6-bisphosphate, significant hydrolytic activity toward fructose 1-phosphate, and detectable activity with glyceraldehyde 3-phosphate, erythrose 4-phosphate, and ribulose 1,5-diphosphate [Kuznetsova 2010]
Metals and ions in Saccharomyces cerevisiae: Mg2+ (divalent cation required. Mn2+ or Mg2+) [Noda 1984]; Mn2+ (divalent cation required. Mn2+ or Mg2+) [Noda 1984]; the enzyme is independent of metals, Mg2+, Mn2+, Co2+, Ni2+, Li+, and Ca2+ show no effect on activity [Kuznetsova 2010]
Inhibitors (-) in Saccharomyces cerevisiae: AMP (the phosphoenzyme is about 3fold more sensitive than the dephosphoenzyme) [Marcus 1988]; fructose 2,6-diphosphate (the phosphoenzyme is about 3fold more sensitive than the dephosphoenzyme) [Marcus 1988]; AMP [Noda 1984, Funayama 1979]; fructose 2,6-diphosphate [Noda 1984]; 2-deoxy-AMP [Funayama 1979]; fructose 1,6-diphosphate (no inhibition up to 1 mM) [Funayama 1979]; rapid inactivation in vivo by addition of glucose is caused by phosphorylation of the enzyme [Mazon 1985]; Cd2+ [Kuznetsova 2010]; Cu2+ [Kuznetsova 2010]; D-fructose-2,6-bisphosphate (competitive inhibition) [Kuznetsova 2010]; phosphate [Kuznetsova 2010]; Zn2+ [Kuznetsova 2010]
KM in Saccharomyces cerevisiae: 0.001 mM for fructose 1,6-diphosphate (at 10 mM Mg2+) [Funayama 1979]; 0.01 mM for fructose 1,6-diphosphate (at 2 mM Mg2+) [Funayama 1979]; with all natural substrates, YK23 shows classical hyperbolic saturation kinetics [Kuznetsova 2010]; 0.2 mM for D-fructose 1,6-bisphosphate (pH 7.5, 30°C, wild-type enzyme) [Kuznetsova 2010]; 0.3 mM for D-fructose 1,6-bisphosphate (pH 7.5, 30°C, mutant R69A) [Kuznetsova 2010]; 0.5 mM for D-fructose 1,6-bisphosphate (pH 7.5, 30°C, mutant H268A) [Kuznetsova 2010]; 0.6 mM for D-fructose 1,6-bisphosphate (pH 7.5, 30°C, mutant Y24A) [Kuznetsova 2010]; 0.7 mM for D-fructose 1,6-bisphosphate (pH 7.5, 30°C, mutant S19A) [Kuznetsova 2010]; 0.9 mM for D-fructose 1,6-bisphosphate (pH 7.5, 30°C, mutant S65A) [Kuznetsova 2010]; 0.9 mM for D-fructose 1,6-bisphosphate (pH 7.5, 30°C, mutant W131A) [Kuznetsova 2010]; 1.4 mM for D-fructose 1,6-bisphosphate (pH 7.5, 30°C, mutant R181A) [Kuznetsova 2010]; 1.5 mM for D-fructose 1,6-bisphosphate (pH 7.5, 30°C, mutant H178A) [Kuznetsova 2010]; 2.3 mM for D-fructose 1,6-bisphosphate (pH 7.5, 30°C, mutant H244A) [Kuznetsova 2010]
kcat in Saccharomyces cerevisiae: 0.3 s-1 for D-fructose 1,6-bisphosphate (pH 7.5, 30°C, mutant S65A) [Kuznetsova 2010]; 0.5 s-1 for D-fructose 1,6-bisphosphate (pH 7.5, 30°C, mutant H178A) [Kuznetsova 2010]; 0.7 s-1 for D-fructose 1,6-bisphosphate (pH 7.5, 30°C, mutant Y24A) [Kuznetsova 2010]; 1.6 s-1 for D-fructose 1,6-bisphosphate (pH 7.5, 30°C, mutant R181A) [Kuznetsova 2010]; 1.8 s-1 for D-fructose 1,6-bisphosphate (pH 7.5, 30°C, mutant R69A) [Kuznetsova 2010]; 1.9 s-1 for D-fructose 1,6-bisphosphate (pH 7.5, 30°C, mutant W131A) [Kuznetsova 2010]; 2.8 s-1 for D-fructose 1,6-bisphosphate (pH 7.5, 30°C, mutant H244A) [Kuznetsova 2010]; 2.9 s-1 for D-fructose 1,6-bisphosphate (pH 7.5, 30°C, mutant S19A) [Kuznetsova 2010]; 4.6 s-1 for D-fructose 1,6-bisphosphate (pH 7.5, 30°C, mutant H268A) [Kuznetsova 2010]; 4.9 s-1 for D-fructose 1,6-bisphosphate (pH 7.5, 30°C, wild-type enzyme) [Kuznetsova 2010]
kcat/KM in Saccharomyces cerevisiae: 300 mM-1 s-1 for D-fructose 1,6-bisphosphate (pH 7.5, 30°C, mutant S65A) [Kuznetsova 2010]; 340 mM-1 s-1 for D-fructose 1,6-bisphosphate (pH 7.5, 30°C, mutant H178A) [Kuznetsova 2010]; 1100 mM-1 s-1 for D-fructose 1,6-bisphosphate (pH 7.5, 30°C, mutant R181A) [Kuznetsova 2010]; 1200 mM-1 s-1 for D-fructose 1,6-bisphosphate (pH 7.5, 30°C, mutant H244A) [Kuznetsova 2010]; 1200 mM-1 s-1 for D-fructose 1,6-bisphosphate (pH 7.5, 30°C, mutant Y24A) [Kuznetsova 2010]; 2200 mM-1 s-1 for D-fructose 1,6-bisphosphate (pH 7.5, 30°C, mutant W131A) [Kuznetsova 2010]; 4100 mM-1 s-1 for D-fructose 1,6-bisphosphate (pH 7.5, 30°C, mutant S19A) [Kuznetsova 2010]; 5700 mM-1 s-1 for D-fructose 1,6-bisphosphate (pH 7.5, 30°C, mutant R69A) [Kuznetsova 2010]; 9500 mM-1 s-1 for D-fructose 1,6-bisphosphate (pH 7.5, 30°C, mutant H268A) [Kuznetsova 2010]; 27000 mM-1 s-1 for D-fructose 1,6-bisphosphate (pH 7.5, 30°C, wild-type enzyme) [Kuznetsova 2010]
Specific activity in Saccharomyces cerevisiae: 110 µmol/min/mg [Marcus 1988]; 46.1 µmol/min/mg [Noda 1984]; 44.6 µmol/min/mg [Funayama 1979]

References:
[Marcus 1988] Marcus, F.; Rittenhouse, J.; Moberly, L.; Edelstein, I.; Hiller, E.; Rogers, D.T. Yeast (Saccharomyces cerevisiae) fructose-1,6-bisphosphatase. Properties of phospho and dephospho forms and of two mutants in which serine 11 has been changed by site-directed mutagenesis (1988), J. Biol. Chem., 263, 6058-6062.
[Rogers 1988] Rogers, D.T.; Hiller, E.; Mitsock, L.; Orr, E. Characterization of the gene for fructose-1,6-bisphosphatase from Saccharomyces cerevisiae and Schizosaccharomyces pombe. Sequence, protein homology, and expression during growth on glucose (1988), J. Biol. Chem., 263, 6051-6057.
[Noda 1984] Noda, T.; Hoffschulte, H.; Holzer, H. Characterization of fructose 1,6-bisphosphatase from bakers yeast (1984), J. Biol. Chem., 259, 7191-7197.
[Tashima 1982] Tashima, Y.; Mizunuma, H. Fructose-1,6-bisphosphatase from mouse and rabbit intestinal mucosa (1982), Methods Enzymol., 90, 357-365.
[Horecker 1982] Horecker, B.L.; McGregor, W.C.; Traniello, S.; Melloni, E.; Pontremoli, S. Fructose-1,6-bisphosphatase from rabbit liver (neutral form) (1982), Methods Enzymol., 90, 345-348.
[MacGregor 1982] MacGregor, J.S.; Annamalai, A.E.; van Tol, A.; Black, W.J.; Horecker, B.L. Fructose-1,6-bisphosphatase from chicken and rabbit muscle (1982), Methods Enzymol., 90, 340-345.
[DeMaine 1982] DeMaine, M.M.; Caperelli, C.A.; Benkovic, S.J. Fructose-bisphosphatase, zinc-free, from rabbit liver (1982), Methods Enzymol., 90, 327-329.
[Mizunuma 1980] Mizunuma, H.; Hasegawa, M.; Tashima, Y. Properties of rabbit intestinal fructose 1,6-bisphosphatase (1980), Arch. Biochem. Biophys., 201, 296-303.
[Funayama 1979] Funayama, S.; Molano, J.; Gancedo, C. Purification and properties of a D-fructose 1,6-bisphosphatase from Saccharomyces cerevisiae (1979), Arch. Biochem. Biophys., 197, 170-177.
[Ulm 1975] Ulm, E.H.; Pogell, B.M.; DeMaine, M.M.; Libby, C.B.; Benkovic, S.J. Fructose-1,6-diphosphatase from rabbit liver (1975), Methods Enzymol., 42C, 369-374.
[Pontremoli 1975b] Pontremoli, S.; Melloni, E. Fructose-1,6-diphosphatase from rabbit liver (1975), Methods Enzymol., 42C, 354-359.
[Tashima 1972] Tashima, Y.; Tholey, G.; Drummond, G.; Bertrand, H.; Rosenberg, J.S.; Horecker, B.L. Purification and properties of a rabbit kidney fructose diphosphatase with neutral pH optimum (1972), Arch. Biochem. Biophys., 149, 118-126.
[Caperelli 1978] Caperelli, C.A.; Frey, W.A.; Benkovic, S.J. Isotope-tapping experiments with rabbit liver fructose bisphosphatase (1978), Biochemistry, 17, 1699-1704.
[Benkovic 1981] Benkovic, S.J.; deMaine, M.M. Mechanism of action of fructose 1,6-bisphosphatase (1981), Adv. Enzymol. Relat. Areas Mol. Biol., 53, 45-82.
[Horecker 1980] Horecker, B.L.; MacGregor, J.S.; Singh, V.N.; Tsolas, O.; Sun, S.C.; Crivellaro, O.; Pontremoli, S. Partial amino acid sequence of rabbit liver fructose 1,6-bisphosphatase (FruP2ase, EC 3.1.3.11) and sites of cleavage by proteinases (1980), Enzyme Regul. and Mechanism of Action (Mildner, P. , Ries, B. , eds. ), 60, 3-14.
[Mazon 1985] Mazon, M.J. Regulation of yeast fructose-1,6-bisphosphatase by phosphorylation-dephosphorylation (1985), Curr. Top. Cell. Regul., 27, 159-169.
[Koekemoer 1994] Koekemoer, T.C.; Stanton, L.A.; Oelofsen, W. Kinetic properties of ovine adipose tissue fructose-1,6-bisphosphatase (1994), Comp. Biochem. Physiol. B, 109, 443-450.
[Wright 2001] Wright, S.W.; Hageman, D.L.; McClure, L.D.; Carlo, A.A.; Treadway, J.L.; Mathiowetz, A.M.; Withka, J.M.; Bauer, P.H. Allosteric inhibition of fructose-1,6-bisphosphatase by anilinoquinazolines (2001), Bioorg. Med. Chem. Lett., 11, 17-21.
[Rakus 2000] Rakus, D.; Skalecki, K.; Dzugaj, A. Kinetic properties of pig (Sus scrofa domestica) and bovine (Bos taurus) D-fructose-1,6-bisphosphate 1-phosphohydrolase (F1,6BPase): liver-like isozymes in mammalian lung tissue (2000), Comp. Biochem. Physiol. B, 127, 123-134.
[Gu 2006] Gu, X.; Chen, M.; Shen, H.; Jiang, X.; Huang, Y.; Wang, H. Rv2131c gene product: an unconventional enzyme that is both inositol monophosphatase and fructose-1,6-bisphosphatase (2006), Biochem. Biophys. Res. Commun., 339, 897-904.
[Rakus 2004] Rakus, D.; Pasek, M.; Krotkiewski, H.; Dzugaj, A. Interaction between muscle aldolase and muscle fructose 1,6-bisphosphatase results in the substrate channeling (2004), Biochemistry, 43, 14948-14957.
[Gizak 2004] Gizak, A.; Majkowski, M.; Dus, D.; Dzugaj, A. Calcium inhibits muscle FBPase and affects its intracellular localization in cardiomyocytes (2004), FEBS Lett., 576, 445-448.
[Mamczur 2005] Mamczur, P.; Rakus, D.; Gizak, A.; Dus, D.; Dzugaj, A. The effect of calcium ions on subcellular localization of aldolase-FBPase complex in skeletal muscle (2005), FEBS Lett., 579, 1607-1612.
[Rakus 2005b] Rakus, D.; Gizak, A.; Dzugaj, A. The regulation of the interaction between F-actin and muscle fructose 1,6-bisphosphatase (2005), Int. J. Biol. Macromol., 35, 33-38.
[Movahedzadeh 2004] Movahedzadeh, F.; Rison, S.C.; Wheeler, P.R.; Kendall, S.L.; Larson, T.J.; Stoker, N.G. The Mycobacterium tuberculosis Rv1099c gene encodes a GlpX-like class II fructose 1,6-bisphosphatase (2004), Microbiology, 150, 3499-3505.
[Kitanovic 2006] Kitanovic, A.; Wolfl, S. Fructose-1,6-bisphosphatase mediates cellular responses to DNA damage and aging in Saccharomyces cerevisiae (2006), Mutat. Res., 594, 135-147.
[Rosini 2006] Rosini, M.; Mancini, F.; Tarozzi, A.; Colizzi, F.; Andrisano, V.; Bolognesi, M.L.; Hrelia, P.; Melchiorre, C. Design, synthesis, and biological evaluation of substituted 2,3-dihydro-1H-cyclopenta[b]quinolin-9-ylamine related compounds as fructose-1,6-bisphosphatase inhibitors (2006), Bioorg. Med. Chem., 14, 7846-7853.
[Zarzycki 2007] Zarzycki, M.; Maciaszczyk, E.; Dzugaj, A. Glu 69 is essential for the high sensitivity of muscle fructose-1,6-bisphosphatase inhibition by calcium ions (2007), FEBS Lett., 581, 1347-1350.
[Brown 2008] Brown, C.R.; Wolfe, A.B.; Cui, D.; Chiang, H.L. The vacuolar import and degradation pathway merges with the endocytic pathway to deliver fructose-1,6-bisphosphatase to the vacuole for degradation (2008), J. Biol. Chem., 283, 26116-26127.
[Gutka 2011a] Gutka, H.J.; Franzblau, S.G.; Movahedzadeh, F.; Abad-Zapatero, C. Crystallization and preliminary X-ray characterization of the glpX-encoded class II fructose-1,6-bisphosphatase from Mycobacterium tuberculosis (2011), Acta Crystallogr. Sect. F, 67, 710-713.
[Gutka 2011b] Gutka, H.J.; Rukseree, K.; Wheeler, P.R.; Franzblau, S.G.; Movahedzadeh, F. glpX gene of Mycobacterium tuberculosis: heterologous expression, purification, and enzymatic characterization of the encoded fructose 1,6-bisphosphatase II (2011), Appl. Biochem. Biotechnol., 164, 1376-1389.
[Kuznetsova 2010] Kuznetsova, E.; Xu, L.; Singer, A.; Brown, G.; Dong, A.; Flick, R.; Cui, H.; Cuff, M.; Joachimiak, A.; Savchenko, A.; Yakunin, A.F. Structure and activity of the metal-independent fructose-1,6-bisphosphatase YK23 from Saccharomyces cerevisiae (2010), J. Biol. Chem., 285, 21049-21059.
[Giardina 2013] Giardina, B.J.; Chiang, H.L. The key gluconeogenic enzyme fructose-1,6-bisphosphatase is secreted during prolonged glucose starvation and is internalized following glucose re-feeding via the non-classical secretory and internalizing pathways in Saccharomyces cerevisiae (2013), Plant Signal. Behav., 8, e24936.
[Wolf 2018] Wolf, N.; Gutka, H.; Movahedzadeh, F.; Abad-Zapatero, C. Structures of the mycobacterium tuberculosis glpx protein (Class II fructose-1,6-bisphosphatase) Implications for the active oligomeric state, catalytic mechanism and citrate inhibition (2018), Acta Crystallogr. Sect. D, 74, 321-331 .
[Bondoc 2017] Bondoc, J.; Wolf, N.; Ndichuck, M.; Abad-Zapatero, C.; Movahedzadeh, F. Mutagenesis of threonine to serine in the active site of Mycobacterium tuberculosis fructose-1,6-bisphosphatase (Class II) retains partial enzyme activity (2017), Biotechnol. Rep., 15, 48-54 .